Reaction: 2 Acetophenone + Oxygen <=> 2 2-Hydroxyacetophenone
KEGG reaction R05427

Equation
2 Acetophenone + Oxygen <=> 2 2-Hydroxyacetophenone

Compounds
* Oxygen (C00007, O2)
* Acetophenone (C07113, C8H8O)
* 2-Hydroxyacetophenone (C07189, C8H8O2)

Substrate-product pairs
* Acetophenone / 2-Hydroxyacetophenone (RC00157)

Pathways
* Ethylbenzene degradation (map00642)
* Microbial metabolism in diverse environments (map01120)

Enzymes
* naphthalene 1,2-dioxygenase (EC 1.14.12.12)

Orthologs
* naphthalene 1,2-dioxygenase ferredoxin component (nahAb, nagAb, K14578)
* naphthalene 1,2-dioxygenase subunit alpha (nahAc, ndoB, K14579)
* naphthalene 1,2-dioxygenase subunit beta (nahAd, ndoC, K14580)
* naphthalene 1,2-dioxygenase ferredoxin reductase component (nahAa, nagAa, K14581)
